Organism: Pseudogemmobacter blasticus (Rhodobacter blasticus) (Fuscovulum blasticum)

Member: Putative L,D-transpeptidase in ATP synthase subunits region ORF 5, UniProt P05448, EC 2.-.-.-

Pathway: peptidoglycan biosynthesis (cell wall biogenesis) in Pseudogemmobacter blasticus (Rhodobacter blasticus) (Fuscovulum blasticum).
